Major components of the Intestinal Barrier
The role of gut–islet axis in pancreatic islet function and glucose homeostasis. Qi Chen, et al. Diabetes Obes Metab. 2025 Feb 06;27(4). PMC11885102, F3

Major components of the Intestinal Barrier. (A) In the small intestine, Paneth cells secrete chemical barrier molecules, including antimicrobial peptides, that primarily help to separate gut microbiota from IECs. The gut microbiota triggers the activation of NK cells, ILC3 cells and CD4+ T cells by activating DC in the intestinal lamina propria. NK cells can secrete various cytokines (such as INF‐γ and TNF‐α) that help enhance the function of other immune cells and promote the repair of intestinal epithelial cells. The activation of ILC3s and CD4+ T cells can promote the secretion of mucus, AMPs and IgA in plasma cells and induce the production of chemical barrier molecules from IECs. In addition, CD8+ T cell activation induced by CD4+ T cells plays an inhibitory role in intestinal infection. (B) In the colon, the mucus layer consists of a polymerized MUC2 mucin mesh structure that separates a large number of gut microbiota from IECs. Lypd8 inhibits bacterial invasion of the mucosa by binding to gut microbiota, resulting in the separation of microbiota from IECs. In addition, connective molecules between intestinal epithelial cells, including tight junctions, block microbiota invasion through paracellular pathways and also constitute an important physical barrier to the gut. AMPs, Antimicrobial peptides; DC, Dendritic cell; ILC3, Type 3 innate lymphoid cell; IL‐17, Interleukin‐17; IL‐22, Interleukin‐22; INF‐γ, Interferon‐γ; MUC2, mucin 2; NK cell, Natural killer cell; SAA, Serum amyloid A; SFB, Segmented filamentous bacteria; TNF‐α, Tumour Necrosis Factor‐α

Automatic matches of the figure's words to Homo sapiens gene names (unchecked): SAA1, SAA2, SAA4, ADSL, IL17A, IL22, TNF, MUC2, LYPD8
